Decreased, serotonin transporter activity leads to Decreased, extracellular sodium (Na+)
Key event relationship 1428, AOP-Wiki
Upstream event: Decreased, serotonin transporter activity
Downstream event: Decreased, extracellular sodium (Na+)

Part of:
- Network of SSRIs (selective serotonin reuptake inhibitors) (AOP 214)